MNXR201158: reaction in the MetaNetX namespace

Reaction: alpha-D-glucose (MNXM1105027) + D-glucose (MNXM1364061) = D-maltose (MNXM1106000) + H2O (WATER)
Mass and charge balanced.
Compounds:
- alpha-D-glucose (MNXM1105027; chebi:17925), C6H12O6, charge 0, SMILES OC[C@H]1O[C@H](O)[C@H](O)[C@@H](O)[C@@H]1O
- D-glucose (MNXM1364061; chebi:4167), C6H12O6, charge 0, SMILES OC[C@H]1OC(O)[C@H](O)[C@@H](O)[C@@H]1O
- D-maltose (MNXM1106000; chebi:17306), C12H22O11, charge 0, SMILES OC[C@H]1O[C@H](O[C@H]2[C@H](O)[C@@H](O)C(O)O[C@@H]2CO)[C@H](O)[C@@H](O)[C@@H]1O
- H2O (WATER; mnx:WATER), H2O, charge 0, SMILES [H]O[H]

The same reaction in each source database:
- Rhea 68796: D-maltose + H2O = alpha-D-glucose + D-glucose
